Monocrotaline-mediated autophagy via inhibiting PI3K/AKT/mTOR pathway induces apoptosis in rat hepatocytes
Monocrotaline-mediated autophagy via inhibiting PI3K/AKT/mTOR pathway induces apoptosis in rat hepatocytes. Yazhou Guo, et al. Front Pharmacol. 2024;15(NA). PMC11527718, F5

The signaling pathway involved in MCT-induced autophagy via PI3K/AKT/mTOR pathway inhibition leads to apoptosis in PRHs

Automatic matches of the figure's words to Homo sapiens gene names (unchecked): PPIG, CYP17A1, CYP19A1, CYP20A1, CYP21A2, CYP24A1, CYP39A1, TBXAS1, CYP46A1, CYP51A1, CYP1A1, CYP1A2, CYP1B1, CYP11A1, CYP11B1, CYP11B2, CYP2A13, CYP2A6, CYP2A7, CYP2B6, CYP2C18, CYP2C19, CYP2C8, CYP2C9, CYP2D6, CYP2D7, CYP2E1, CYP2F1, CYP2J2, CYP2R1, CYP2S1, CYP2U1, CYP2W1, CYP26A1, CYP26B1, CYP26C1, CYP27A1, CYP27B1, CYP27C1, CYP3A4, CYP3A43, CYP3A5, CYP3A7, CYP4A11, CYP4A22, CYP4B1, CYP4F11, CYP4F12, CYP4F2, CYP4F22, CYP4F3, CYP4F8, CYP4V2, CYP4X1, CYP4Z1, CYP7A1, CYP7B1, CYP8B1, PTGIS, PIK3CA, PIK3CB, PIK3CD, PIK3CG, PIK3R3, PIK3R4, PIK3R5, PIK3R6, PIK3R1, PIK3R2, AKT1, AKT2, AKT3, MTOR
